Pyruvate fermentation to lactate in Borreliella afzelii (strain PKo) (Borrelia afzelii)

Class: Fermentation

Sub-pathway: (S)-lactate from pyruvate
Step 1 of 1: L-lactate dehydrogenase, gene ldh (BAPKO_0088), UniProt Q0SP77, EC 1.1.1.27
  (S)-lactate + NAD(+) = pyruvate + NADH + H(+) [RHEA:23444]
  Regulation: Allosterically activated by fructose 1,6-bisphosphate (FBP).
  Location: Cytoplasm
  Function: Catalyzes the conversion of lactate to pyruvate.
  Evidence for the pathway: by sequence model
